trans-3,5-C18-CoA (cpd16870) in ModelSEED biochemistry

Formed in:
- O2 + free-fatty-acids-diene-even-CoA <=> H2O2 + trans-3,5-C18-CoA (rxn13062)
Consumed in:
- trans-3,5-C18-CoA <=> trans-2,4-C18-CoA (rxn12890)